Pathway figure: FXR signaling in diabetic nephropathy
Paper: Gut microbiota and bile acids: Metabolic interactions and impacts on diabetic kidney disease. Ping Liu, et al. Curr Res Microb Sci. 2024;7(NA). PMC11670419, F3
Possible Homo sapiens genes, matched automatically to the figure's text: FAS, DNM3, CTNNB1, TG, CPT1A

Caption: FXR signaling in diabetic nephropathy. In the DKD mouse model and high-glucose-stimulated tubular epithelial cells, the expression of FXR and its target genes is decreased while the expression levels of SREBP-1 and fatty acid synthase (FAS) are elevated. This results in an increased accumulation of triglycerides, cholesterol, and fatty acids, along with reduced oxidation. Additionally, there is an increase in the expression of endoplasmic reticulum stress-related proteins, leading to the promotion of caspase-12 expression and exacerbating cell apoptosis and oxidative stress. Furthermore, this process activates the β-catenin/TGFβ/SMAD signaling pathway, intensifying the inflammatory response
